MNXR171190: reaction in the MetaNetX namespace

Reaction: a 5'-end methyltriphosphate-guanosine-ribonucleotide-snRNA + 2-oxoglutarate + O2 = a 5'-end triphospho-guanosine-ribonucleotide-snRNA + formaldehyde + CO2 + succinate
Not balanced or not checked.
Compounds:
- a 5'-end methyltriphosphate-guanosine-ribonucleotide-snRNA (MNXM1091050; rheaG:15220)
- 2-oxoglutarate (MNXM1368744; chebi:16810), C5H4O5, charge -2, SMILES O=C([O-])CCC(=O)C(=O)[O-]
- O2 (MNXM735438; chebi:15379), O2, charge 0, SMILES O=O
- a 5'-end triphospho-guanosine-ribonucleotide-snRNA (MNXM1091051; rheaG:15221)
- formaldehyde (MNXM1364673; chebi:16842), CH2O, charge 0, SMILES [H]C([H])=O
- CO2 (MNXM13; chebi:16526), CO2, charge 0, SMILES O=C=O
- succinate (MNXM25; chebi:30031), C4H4O4, charge -2, SMILES O=C([O-])CCC(=O)[O-]

The same reaction in each source database:
- Rhea 58784: a 5'-end methyltriphosphate-guanosine-ribonucleotide-snRNA + 2-oxoglutarate + O2 = a 5'-end triphospho-guanosine-ribonucleotide-snRNA + formaldehyde + succinate + CO2 + H(+)
